SMAD3: innate immunity interactions
Curated in InnateDB. Organism: Homo sapiens.

AES interacts with SMAD3 (physical association). two hybrid, PMID 25416956
APP interacts with SMAD3 (physical association). protein array, PMID 21832049
C1orf116 interacts with SMAD3 (physical association). tandem affinity purification, keratinocyte, keratinocyte cell line, PMID 18729074; affinity chromatography technology, PMID 18729074
CHD8 interacts with SMAD3 (physical association). tandem affinity purification, keratinocyte, keratinocyte cell line, PMID 18729074; affinity chromatography technology, PMID 18729074
CHRD interacts with SMAD3 (physical association). coimmunoprecipitation, epithelial cell, embryonic kidney cell line, PMID 21988832; affinity chromatography technology, PMID 21988832
CREBBP interacts with SMAD3 (physical association). anti bait coimmunoprecipitation, hepatocyte, hepatoma cell line, PMID 15467747; affinity chromatography technology, PMID 15990875; affinity chromatography technology, PMID 15849193; affinity chromatography technology, PMID 18003620; affinity chromatography technology, PMID 15467747
Complex of 3 interactors (physical association). anti tag coimmunoprecipitation, epithelial cell, lung, PMID 15066998
Complex of 3 interactors (transcriptional regulation; IRF7 dna, IFNB1 dna). affinity chromatography technology, kidney cell line, PMID 14729983
Complex of 5 interactors (transcriptional regulation; VEGFA dna). electrophoretic mobility supershift assay, PMID 11486006
DCAF7 interacts with SMAD3 (physical association). tandem affinity purification, keratinocyte, keratinocyte cell line, PMID 18729074; affinity chromatography technology, PMID 18729074
DYRK1A interacts with SMAD3 (physical association). tandem affinity purification, keratinocyte, keratinocyte cell line, PMID 18729074; affinity chromatography technology, PMID 18729074
ELAC2 interacts with SMAD3 (physical association). anti tag coimmunoprecipitation, fibroblast, kidney, PMID 16636667; affinity chromatography technology, PMID 16636667
EPB41L5 interacts with SMAD3 (physical association). tandem affinity purification, keratinocyte, keratinocyte cell line, PMID 18729074; affinity chromatography technology, PMID 18729074
ERBB2IP physically interacts with SMAD3 (physical interaction). anti tag coimmunoprecipitation, kidney cell line, PMID 17591701; gst pull down, PMID 17591701; coimmunoprecipitation, keratinocyte, keratinocyte cell line, PMID 17591701; two hybrid, PMID 12650946; pull down, PMID 12650946; pull down, PMID 17591701
FHL1 physically interacts with SMAD3 (physical interaction). pull down, PMID 19139564
FHL2 physically interacts with SMAD3 (physical interaction). pull down, PMID 19139564
FHL3 interacts with SMAD3 (physical association). anti tag coimmunoprecipitation, epithelial cell, embryonic kidney cell line, PMID 19139564; affinity chromatography technology, PMID 19139564
FLI1 physically interacts with SMAD3 (physical interaction). two hybrid, PMID 20211142; pull down, PMID 20211142
HIF1A interacts with SMAD3 (physical association). anti tag coimmunoprecipitation, fibroblast, kidney, PMID 12228247; anti tag coimmunoprecipitation, epithelial cell, cervical cancer cell line, PMID 11486006; coimmunoprecipitation, epithelial cell, cervical cancer cell line, PMID 11486006; pull down, PMID 11486006; affinity chromatography technology, PMID 11486006; affinity chromatography technology, PMID 12228247
IRS1 interacts with SMAD3 (physical association). tandem affinity purification, keratinocyte, keratinocyte cell line, PMID 18729074; affinity chromatography technology, PMID 18729074
LRCH1 interacts with SMAD3 (physical association). tandem affinity purification, keratinocyte, keratinocyte cell line, PMID 18729074; affinity chromatography technology, PMID 18729074
MAPK1 interacts with SMAD3 (physical association). tandem affinity purification, keratinocyte, keratinocyte cell line, PMID 18729074; affinity chromatography technology, PMID 18729074
MECOM interacts with SMAD3 (physical association). affinity chromatography technology, PMID 15849193; affinity chromatography technology, PMID 9665135; anti bait coimmunoprecipitation, epithelial cell, ovary adenocarcinoma cell line, PMID 23858473
MYD88 interacts with SMAD3 (physical association). coimmunoprecipitation, epithelial cell, embryonic kidney cell line, PMID 21988832; affinity chromatography technology, PMID 21988832
NOTCH4 interacts with SMAD3 (physical association). anti tag coimmunoprecipitation, epithelial cell, kidney cell line, PMID 16007227; affinity chromatography technology, PMID 16007227
OPA1 interacts with SMAD3 (physical association). tandem affinity purification, keratinocyte, keratinocyte cell line, PMID 18729074; affinity chromatography technology, PMID 18729074
PIN1 interacts with SMAD3 (physical association). pull down, keratinocyte, keratinocyte cell line, PMID 19920136; affinity chromatography technology, PMID 19122240; affinity chromatography technology, PMID 19920136
PJA1 interacts with SMAD3 (physical association). tandem affinity purification, keratinocyte, keratinocyte cell line, PMID 18729074; affinity chromatography technology, PMID 18729074
PPP1R12C interacts with SMAD3 (physical association). coimmunoprecipitation, epithelial cell, embryonic kidney cell line, PMID 21988832; affinity chromatography technology, PMID 21988832
PRDM16 interacts with SMAD3 (physical association). anti tag coimmunoprecipitation, fibroblast, kidney, PMID 20661427; anti tag coimmunoprecipitation, fibroblast, kidney, PMID 19049980; affinity chromatography technology, PMID 19049980
PSPC1 interacts with SMAD3 (physical association). tandem affinity purification, keratinocyte, keratinocyte cell line, PMID 18729074; affinity chromatography technology, PMID 18729074
PTPN6 interacts with SMAD3 (physical association). tandem affinity purification, keratinocyte, keratinocyte cell line, PMID 18729074; affinity chromatography technology, PMID 18729074
RNF31 interacts with SMAD3 (physical association). coimmunoprecipitation, epithelial cell, embryonic kidney cell line, PMID 21988832; affinity chromatography technology, PMID 21988832
RPL3 interacts with SMAD3 (physical association). tandem affinity purification, keratinocyte, keratinocyte cell line, PMID 18729074; affinity chromatography technology, PMID 18729074
RPL4 interacts with SMAD3 (physical association). tandem affinity purification, keratinocyte, keratinocyte cell line, PMID 18729074; affinity chromatography technology, PMID 18729074
SETD2 interacts with SMAD3 (physical association). coimmunoprecipitation, epithelial cell, embryonic kidney cell line, PMID 21988832; affinity chromatography technology, PMID 21988832
SH2D2A interacts with SMAD3 (physical association). pull down, fibroblast, kidney, PMID 16806069; affinity chromatography technology, PMID 16806069
SIK3 interacts with SMAD3 (physical association). tandem affinity purification, keratinocyte, keratinocyte cell line, PMID 18729074; affinity chromatography technology, PMID 18729074
SKIL interacts with SMAD3 (physical association). two hybrid, PMID 15231748; anti tag coimmunoprecipitation, epithelial cell, embryonic kidney cell line, PMID 12764135; affinity chromatography technology, PMID 16959829; affinity chromatography technology, PMID 11691834; affinity chromatography technology, PMID 12426322; affinity chromatography technology, PMID 10531062; affinity chromatography technology, PMID 12764135
SLC25A12 interacts with SMAD3 (physical association). tandem affinity purification, keratinocyte, keratinocyte cell line, PMID 18729074; affinity chromatography technology, PMID 18729074
SLC9A3R2 interacts with SMAD3 (physical association). tandem affinity purification, keratinocyte, keratinocyte cell line, PMID 18729074; affinity chromatography technology, PMID 18729074
SMAD2 interacts with SMAD3 (physical association). tandem affinity purification, keratinocyte, keratinocyte cell line, PMID 18729074; affinity chromatography technology, PMID 12700238; affinity chromatography technology, PMID 9311995; affinity chromatography technology, PMID 18729074; affinity chromatography technology, PMID 12543979
SMAD3 interacts with ATXN2L (physical association). tandem affinity purification, keratinocyte, keratinocyte cell line, PMID 18729074; affinity chromatography technology, PMID 18729074
SMAD3 interacts with BUB3 (physical association). tandem affinity purification, keratinocyte, keratinocyte cell line, PMID 18729074; affinity chromatography technology, PMID 18729074
SMAD3 interacts with COL1A1 (transcriptional regulation; COL1A1 dna). nucleic acid uv cross-linking assay, stellate cell, hepatic stellate cell line, PMID 19558215
SMAD3 interacts with CSNK1D (physical association). tandem affinity purification, keratinocyte, keratinocyte cell line, PMID 18729074; affinity chromatography technology, PMID 18729074; affinity chromatography technology, PMID 19139564
SMAD3 interacts with DHX8 (physical association). tandem affinity purification, keratinocyte, keratinocyte cell line, PMID 18729074; affinity chromatography technology, PMID 18729074
SMAD3 interacts with DNAJA2 (physical association). tandem affinity purification, keratinocyte, keratinocyte cell line, PMID 18729074; affinity chromatography technology, PMID 18729074
SMAD3 interacts with DOCK9 (physical association). anti tag coimmunoprecipitation, epithelial cell, embryonic kidney cell line, PMID 18729074; tandem affinity purification, keratinocyte, keratinocyte cell line, PMID 18729074; affinity chromatography technology, PMID 18729074
SMAD3 interacts with EGR1 (physical association; SMAD3 dna). chromatin immunoprecipitation array, monocyte, peripheral blood, PMID 19374776; chromatin immunoprecipitation assay, lymphocyte, chronic myeloid leukemia cell line, PMID 20690147
SMAD3 interacts with ERBB2IP (physical association). tandem affinity purification, keratinocyte, keratinocyte cell line, PMID 18729074; affinity chromatography technology, PMID 18003620; affinity chromatography technology, PMID 18729074; affinity chromatography technology, PMID 17591701
SMAD3 interacts with Egr1 (physical association; SMAD3 dna). anti tag coimmunoprecipitation, epithelial cell, ovary cell line, PMID 20149866
SMAD3 interacts with FAM83G (physical association). tandem affinity purification, keratinocyte, keratinocyte cell line, PMID 18729074; affinity chromatography technology, PMID 18729074
SMAD3 interacts with Fshb (physical association; Fshb dna). electrophoretic mobility supershift assay, fibroblast, kidney, PMID 16461939
SMAD3 interacts with HDAC1 (physical association). anti tag coimmunoprecipitation, fibroblast, kidney, PMID 19049980
SMAD3 interacts with IL37 (physical association). anti tag coimmunoprecipitation, epithelial cell of lung, lung adenocarcinoma cell line, PMID 20935647
SMAD3 interacts with IRF7 (physical association; IRF7 dna). two hybrid, PMID 14729983; anti bait coimmunoprecipitation, epithelial cell, cervical cancer cell line, PMID 14729983; pull down, PMID 14729983; anti tag coimmunoprecipitation, fibroblast, kidney, PMID 14729983; affinity chromatography technology, PMID 14729983
SMAD3 interacts with ITGB4 (physical association). tandem affinity purification, keratinocyte, keratinocyte cell line, PMID 18729074; affinity chromatography technology, PMID 18729074
SMAD3 interacts with KLF5 (physical association). anti tag coimmunoprecipitation, keratinocyte, keratinocyte cell line, PMID 19419955; affinity chromatography technology, PMID 19419955
SMAD3 interacts with LEMD3 (physical association). tandem affinity purification, keratinocyte, keratinocyte cell line, PMID 18729074; affinity chromatography technology, PMID 18729074
SMAD3 interacts with MIR154 (physical association; MIR154 dna). chromatin immunoprecipitation assay, fibroblast, lung, PMID 23043088
SMAD3 interacts with NOX4 (physical association; SMAD3 dna, NOX4 dna). chromatin immunoprecipitation assay, fibroblast, lung cell line, PMID 24560583
SMAD3 interacts with PABPC1 (physical association). tandem affinity purification, keratinocyte, keratinocyte cell line, PMID 18729074; affinity chromatography technology, PMID 18729074
SMAD3 interacts with Pitx1 (physical association). anti tag coimmunoprecipitation, epithelial cell, ovary cell line, PMID 18339718
SMAD3 interacts with Pitx2 (physical association). anti tag coimmunoprecipitation, epithelial cell, ovary cell line, PMID 18339718
SMAD3 interacts with RAB11FIP5 (physical association). tandem affinity purification, keratinocyte, keratinocyte cell line, PMID 18729074; affinity chromatography technology, PMID 18729074
SMAD3 interacts with S100A4 (physical association). anti bait coimmunoprecipitation, epithelial cell, breast adenocarcinoma cell line, PMID 20070253; pull down, epithelial cell, embryonic kidney cell line, PMID 20070253; surface plasmon resonance, epithelial cell, embryonic kidney cell line, PMID 20070253; affinity chromatography technology, PMID 20070253
SMAD3 interacts with SERPINE1 (physical association; SERPINE1 dna). unspecified method, PMID 10092624; unspecified method, PMID 9765209; unspecified method, PMID 17761371; electrophoretic mobility supershift assay, hepatocyte, hepatoma cell line, PMID 9606191; chromatin immunoprecipitation assay, epithelial cell of lung, lung adenocarcinoma cell line, PMID 21625455
SMAD3 interacts with SERPINE1 (transcriptional regulation; SERPINE1 dna). electrophoretic mobility shift assay, PMID 10092624
SMAD3 interacts with SKI (physical association). coimmunoprecipitation, PMID 12857746; pull down, epithelial cell, embryonic kidney cell line, PMID 12764135; anti tag coimmunoprecipitation, epithelial cell, embryonic kidney cell line, PMID 12764135; anti tag coimmunoprecipitation, fibroblast, kidney, PMID 19049980; tandem affinity purification, epithelial cell, cervical cancer cell line, PMID 19032343; affinity chromatography technology, PMID 19032343; affinity chromatography technology, PMID 12857746; affinity chromatography technology, PMID 14699069; affinity chromatography technology, PMID 12426322; affinity chromatography technology, PMID 19875456; affinity chromatography technology, PMID 14525983; affinity chromatography technology, PMID 12764135; anti tag coimmunoprecipitation, epithelial cell, lung, PMID 10549282
SMAD3 interacts with SMAD1 (physical association). tandem affinity purification, keratinocyte, keratinocyte cell line, PMID 18729074; affinity chromatography technology, PMID 18729074
SMAD3 interacts with SMAD5 (physical association). tandem affinity purification, keratinocyte, keratinocyte cell line, PMID 18729074; affinity chromatography technology, PMID 18729074
SMAD3 interacts with SMURF2 (physical association). tandem affinity purification, keratinocyte, keratinocyte cell line, PMID 18729074; affinity chromatography technology, PMID 15221015; affinity chromatography technology, PMID 11389444; affinity chromatography technology, PMID 19122240; affinity chromatography technology, PMID 11158580; affinity chromatography technology, PMID 22045334; affinity chromatography technology, PMID 19917253; affinity chromatography technology, PMID 18729074; anti tag coimmunoprecipitation, PMID 22045334; peptide array, PMID 22045334; affinity chromatography technology, PMID 23973329
SMAD3 interacts with SQSTM1 (physical association). coimmunoprecipitation, epithelial cell, embryonic kidney cell line, PMID 21988832; affinity chromatography technology, PMID 21988832
SMAD3 interacts with SQSTM1 (physical association). luminescence based mammalian interactome mapping, kidney cell line, PMID 15761153; two hybrid, PMID 21988832; coimmunoprecipitation, PMID 15761153
SMAD3 interacts with STK17B (physical association; STK17B dna). chromatin immunoprecipitation assay, epithelial cell, connective tissue, PMID 23122956
SMAD3 interacts with TSC22D4 (physical association). coimmunoprecipitation, epithelial cell, embryonic kidney cell line, PMID 21988832; affinity chromatography technology, PMID 21988832
SMAD3 interacts with U2AF2 (physical association). tandem affinity purification, keratinocyte, keratinocyte cell line, PMID 18729074; affinity chromatography technology, PMID 18729074
SMAD3 interacts with VAV2 (physical association). tandem affinity purification, keratinocyte, keratinocyte cell line, PMID 18729074; affinity chromatography technology, PMID 18729074
SMAD3 interacts with VEGFA (physical association; VEGFA dna). electrophoretic mobility shift assay, PMID 11486006; pull down, fibroblast, kidney, PMID 11486006; chromatin immunoprecipitation assay, pulmonary artery smooth muscle cell line, PMID 18952601
SMAD3 interacts with WWP1 (physical association). anti tag coimmunoprecipitation, kidney cell line, PMID 15946939; affinity chromatography technology, PMID 15221015; affinity chromatography technology, PMID 15359284
SMAD3 interacts with WWP2 (physical association). tandem affinity purification, keratinocyte, keratinocyte cell line, PMID 18729074; affinity chromatography technology, PMID 21258410; affinity chromatography technology, PMID 18729074
SMAD3 interacts with YTHDF2 (physical association). tandem affinity purification, keratinocyte, keratinocyte cell line, PMID 18729074; affinity chromatography technology, PMID 18729074
SMAD3 interacts with ZC3H12A (physical association). coimmunoprecipitation, epithelial cell, embryonic kidney cell line, PMID 21988832; affinity chromatography technology, PMID 21988832
SMAD3 physically associates with SMAD3 (physical association). anti tag coimmunoprecipitation, epithelial cell, embryonic kidney cell line, PMID 10092624; tandem affinity purification, keratinocyte, keratinocyte cell line, PMID 18729074; affinity chromatography technology, PMID 10092624; pull down, PMID 22045334; anti tag coimmunoprecipitation, PMID 22045334
SMAD3 physically associates with SMAD3 (physical association; SMAD3 as self, SMAD3 as self). anti tag coimmunoprecipitation, epithelial cell, embryonic kidney cell line, PMID 10092624; tandem affinity purification, keratinocyte, keratinocyte cell line, PMID 18729074; affinity chromatography technology, PMID 10092624; pull down, PMID 22045334; anti tag coimmunoprecipitation, PMID 22045334
SMAD3 physically interacts with ATF2 (physical interaction). gst pull down, PMID 10085140; anti tag coimmunoprecipitation, kidney cell line, PMID 10085140; two hybrid, PMID 10085140; pull down, PMID 10085140
SMAD3 physically interacts with FHL3 (physical interaction). pull down, PMID 19139564
SMAD3 physically interacts with SMAD4 (physical interaction). anti tag coimmunoprecipitation, kidney cell line, PMID 17591701; gst pull down, PMID 17591701; pull down, PMID 12732634; pull down, PMID 19135894; pull down, PMID 22045334; two hybrid, PMID 15231748; x-ray crystallography, PMID 15350224; coimmunoprecipitation, PMID 9311995; pull down, PMID 17591701; pull down, PMID 17283070; pull down, PMID 15467747; two hybrid, PMID 9111321; pull down, PMID 9111321; pull down, PMID 10092624; pull down, PMID 15350224; two hybrid, PMID 21988832; pull down, PMID 24157709; coimmunoprecipitation, PMID 15761153
SMAD4 interacts with SMAD3 (physical association). two hybrid, PMID 15231748; anti tag coimmunoprecipitation, epithelial cell, embryonic kidney cell line, PMID 10092624; anti tag coimmunoprecipitation, keratinocyte, keratinocyte cell line, PMID 18729074; tandem affinity purification, keratinocyte, keratinocyte cell line, PMID 18729074; affinity chromatography technology, PMID 12167862; affinity chromatography technology, PMID 20142324; affinity chromatography technology, PMID 10531362; affinity chromatography technology, PMID 12794086; affinity chromatography technology, PMID 15084259; affinity chromatography technology, PMID 9892009; affinity chromatography technology, PMID 11114293; affinity chromatography technology, PMID 20564330; affinity chromatography technology, PMID 12419246; affinity chromatography technology, PMID 10878024; affinity chromatography technology, PMID 10995777; affinity chromatography technology, PMID 12917407; affinity chromatography technology, PMID 19135894; affinity chromatography technology, PMID 9311995; affinity chromatography technology, PMID 19768112; affinity chromatography technology, PMID 19917253; affinity chromatography technology, PMID 15761153; affinity chromatography technology, PMID 15922743; affinity chromatography technology, PMID 18729074; affinity chromatography technology, PMID 21532621; affinity chromatography technology, PMID 22310290; affinity chromatography technology, PMID 15350224; affinity chromatography technology, PMID 12543979; affinity chromatography technology, PMID 10092624; pull down, PMID 22045334; anti tag coimmunoprecipitation, PMID 22045334; proximity ligation assay, PMID 22442258; affinity chromatography technology, PMID 19139564; affinity chromatography technology, PMID 23788427; affinity chromatography technology, PMID 24382352
SMAD7 interacts with SMAD3 (physical association; SMAD7 dna). unspecified method, PMID 15579469; chromatin immunoprecipitation assay, epithelial cell of lung, lung adenocarcinoma cell line, PMID 21625455
SOX11 interacts with SMAD3 (physical association; SMAD3 dna). chromatin immunoprecipitation assay, mantle cell lymphoma cell, PMID 24681958
SQRDL interacts with SMAD3 (physical association). tandem affinity purification, keratinocyte, keratinocyte cell line, PMID 18729074; affinity chromatography technology, PMID 18729074
TCP1 interacts with SMAD3 (physical association). tandem affinity purification, keratinocyte, keratinocyte cell line, PMID 18729074; affinity chromatography technology, PMID 18729074
USP7 interacts with SMAD3 (physical association). tandem affinity purification, keratinocyte, keratinocyte cell line, PMID 18729074; affinity chromatography technology, PMID 18729074
YY1 interacts with SMAD3 (physical association). tandem affinity purification, keratinocyte, keratinocyte cell line, PMID 18729074; affinity chromatography technology, PMID 18729074